Vitamin B6 transporter TPN1 (TPN1, YGL186C, UniProt P53099); also called Transport of pyridoxine protein 1

Organism: Saccharomyces cerevisiae S288C
Location: Membrane; Multi-pass membrane protein
General function: Involved in nucleobase transmembrane transporter activity
Specific function: Thiamine-regulated, high affinity import carrier of pyridoxine, pyridoxal and pyridoxamine

Metabolites:
Pyridoxine; Cytosine; Guanine; hydron; Adenine

Gene Ontology:
Component: cell part; membrane
Function: transporter activity; transmembrane transporter activity; substrate-specific transmembrane transporter activity; nucleobase, nucleoside, nucleotide and nucleic acid transmembrane transporter activity; nucleobase transmembrane transporter activity
Process: nucleobase, nucleoside, nucleotide and nucleic acid transport; transmembrane transport; establishment of localization; transport

References:
PMID 12649274, PMID 9046087, PMID 9169869, PMID 16847258